Relations of Homo sapiens SPINT4 in Comparative Toxicogenomics Database, through Pathway Commons

SPINT4 is affected by benzo[a]pyrene [PMID 27901495]; cadmium atom [PMID 35301059].